# GSH-dependent disulfide bond oxidoreductase (yfcG, PA1033)

Organism: Pseudomonas aeruginosa PAO1
Specific function: protein binding

## Reactions
RX + Glutathione <=> Halide + R-S-Glutathione
Trichloroethene + Glutathione <=> S-(1,2-Dichlorovinyl)glutathione + Hydrochloric acid
1,2-Dibromoethane + Glutathione + Hydrogen ion <=> Glutathione episulfonium ion + 2 Hydrobromic acid
Aflatoxin B1-exo-8,9-epoxide + Glutathione <=> Aflatoxin B1exo-8,9-epoxide-GSH

## Pathways
Drug metabolism - cytochrome P450 (pae00982); Glutathione metabolism (pae00480); Metabolism of xenobiotics by cytochrome P450 (pae00980)

## Metabolites
(1R)-Glutathionyl-(2R)-hydroxy-1,2-dihydronaphthalene; (1R)-Hydroxy-(2R)-glutathionyl-1,2-dihydronaphthalene; (1R,2S)-Naphthalene 1,2-oxide; (1S)-Hydroxy-(2S)-glutathionyl-1,2-dihydronaphthalene; 1-Nitro-5-glutathionyl-6-hydroxy-5,6-dihydronaphthalene; 1-Nitro-5-hydroxy-6-glutathionyl-5,6-dihydronaphthalene; 1-Nitro-7-glutathionyl-8-hydroxy-7,8-dihydronaphthalene; 1-Nitro-7-hydroxy-8-glutathionyl-7,8-dihydronaphthalene; 1-Nitronaphthalene-5,6-oxide; 1-Nitronaphthalene-7,8-oxide; 2,2-Dichloroacetaldehyde; 2,3-Dihydro-2-S-glutathionyl-3-hydroxy bromobenzene; 2-(S-Glutathionyl)acetyl chloride; 2-(S-Glutathionyl)acetyl glutathione; 3,4-Dihydro-3-hydroxy-4-S-glutathionyl bromobenzene; 4,5-Dihydro-4-hydroxy-5-S-glutathionyl-benzo[a]pyrene; 4-Glutathionyl cyclophosphamide; 7,8-Dihydro-7-hydroxy-8-S-glutathionyl-benzo[a]pyrene; Benzo[a]pyrene-4,5-oxide; Benzo[a]pyrene-7,8-diol; Bromobenzene-2,3-oxide; Bromobenzene-3,4-oxide; Glutathione; Glutathione episulfonium ion; Halide; Hydrogen ion; S-(1,2-Dichlorovinyl)glutathione; S-(2,2-Dichloro-1-hydroxy)ethyl glutathione; S-(2-Chloroacetyl)glutathione; S-(Formylmethyl)glutathione; Water

## Gene Ontology
Function: protein binding